Cell cycle regulation through cyclin E
Cyclin E: a potential treatment target to reverse cancer chemoresistance by regulating the cell cycle. Wei Pang, et al. Am J Transl Res. 2020;12(9):5170-5187. PMC7540110, F1

Cell cycle regulation through cyclin E. PRb exerts an inhibitory effect on cell proliferation. It binds to the transcription factor E2F in its hypophosphorylated form to inhibit the binding of E2F to its target genes. A large proportion of these target genes are necessary for cells to enter S phase. When mitotic stimulation signals induce the formation of complexes such as cyclin E-CDK2 and cyclin D-CDK4/6 through the PI3-AKT pathway, which can be activated by SOX2 and PrPc, these complexes phosphorylate pRb in the early G1 phase, and phosphorylated pRb dissociates from E2F, allowing E2F to regulate gene expression normally. Correct assembly of the cyclin E/CDK2 complex and the interaction of the cyclin E/CDK2 complex with CKIs, such as p27 or p21, are critical for cyclin E to function. The cell cycle is also regulated by an important positive feedback amplification loop involving cyclin E that can be induced by proteins of the E2F transcription factor family. When the cyclin E-CDK2 complex regulates the entry of cells into S phase and increases E2F activity by phosphorylating E2F, it further amplifies the transcription of cyclin E.

Automatic matches of the figure's words to Homo sapiens gene names (unchecked): CDK6, CDK4, CDK2, SOX2
